Organism: Francisella tularensis subsp. holarctica (strain FTNF002-00 / FTA)

Sub-pathway: D-alanine from L-alanine
Step 1 of 1: Alanine racemase, gene alr (FTA_1414), UniProt A7ND36, EC 5.1.1.1
  L-alanine = D-alanine [RHEA:20249]
  Cofactors: pyridoxal 5'-phosphate
  Evidence for the pathway: by sequence model

Pathway: D-alanine biosynthesis (amino-acid biosynthesis) in Francisella tularensis subsp. holarctica (strain FTNF002-00 / FTA).
